Polycyclic aromatic hydrocarbon degradation (pathway)

ModelSEED model template for fungi. Each reaction is followed by the functional roles that bring it into a model.

NADH + O2 + 2 H+ + SALC => H2O + NAD + CO2 + Catechol (rxn00589; conditional)
  requires: Salicylate hydroxylase (EC 1.14.13.1)
H+ + 3,4-Dihydroxyphthalate <=> CO2 + Protocatechuate (rxn01195; conditional)
H+ + 4,5-Dihydroxyphthalate <=> CO2 + Protocatechuate (rxn01196; conditional)
H2O + Dihydrocoumarin <=> H+ + Melilotate (rxn02621; conditional)
NADH + O2 + H+ + Terephthalate <=> NAD + Terephthalate-1,2-cis-dihydrodiol (rxn03490; conditional)
NAD + Terephthalate-1,2-cis-dihydrodiol <=> NADH + CO2 + Protocatechuate (rxn01194; conditional)
H+ + 4-Hydroxyphthalate <=> CO2 + 3-Hydroxybenzoate (rxn03676; conditional)
2 CO2 + 2 Indanone <=> O2 + 2 H+ + 2 2-Formyl-1-indanone (rxn03829; gapfilling)
O2 + Fluorene <=> 3,4-Dihydroxyfluorene (rxn03830; gapfilling)
O2 + 3,4-Dihydroxyfluorene <=> H+ + 2-Hydroxy-4-(1-oxo-1,3-dihydro-2H-inden-2-ylidene)-but-2-enoic acid (rxn03710; gapfilling)
O2 + Fluorene <=> 1,2-Dihydroxyfluorene (rxn03831; gapfilling)
O2 + 1,2-Dihydroxyfluorene <=> H+ + 2-Hydroxy-4-(2-oxo-1,3-dihydro-2H-inden-1-ylidene)but-2-enoic acid (rxn03712; gapfilling)
H2O + 2-Hydroxy-4-(2-oxo-1,3-dihydro-2H-inden-1-ylidene)but-2-enoic acid <=> Pyruvate + H+ + 1-Formyl-2-indanone (rxn03833; gapfilling)
H2O + 2-Hydroxy-4-(1-oxo-1,3-dihydro-2H-inden-2-ylidene)-but-2-enoic acid <=> Pyruvate + H+ + 2-Formyl-1-indanone (rxn03827; gapfilling)
3,4-Dihydroxy-3,4-dihydro-9-fluorenone <=> H2O + 4-Hydroxy-9-fluorenone (rxn03832; gapfilling)
2-Hydroxy-2H-benzo[h]chromene-2-carboxylate <=> cis-4-(1'-Hydroxynaphth-2'-yl)-2-oxobut-3-enoate (rxn03914; conditional)
H2O + cis-4-(1'-Hydroxynaphth-2'-yl)-2-oxobut-3-enoate <=> Pyruvate + 1-Hydroxy-2-naphthaldehyde (rxn03920; conditional)
H2O + NAD + 1-Hydroxy-2-naphthaldehyde <=> NADH + 2 H+ + 1-Hydroxy-2-naphthoate (rxn03921; conditional)
NADH + O2 + 2 H+ + 1-Hydroxy-2-naphthoate => H2O + NAD + CO2 + 1,2-Naphthalenediol (rxn03906; conditional)
  requires: Salicylate hydroxylase (EC 1.14.13.1)
NADH + O2 + H+ + Phenanthrene <=> H2O + NAD + Phenanthrene-9,10-oxide (rxn03925; conditional)
H2O + Phenanthrene-9,10-oxide <=> trans-9(S),10(S)-Dihydrodiolphenanthrene (rxn03929; conditional)
trans-9(S),10(S)-Dihydrodiolphenanthrene <=> H2O + 9-Phenanthrol (rxn07522; gapfilling)
NADH + O2 + H+ + Phenanthrene <=> H2O + NAD + Phenanthrene-1,2-oxide (rxn03926; conditional)
Phenanthrene-1,2-oxide <=> 1-Phenanthrol (rxn03928; gapfilling)
NADH + O2 + H+ + Phenanthrene <=> H2O + NAD + 1-Phenanthrol (rxn03927; conditional)
NADH + O2 + H+ + Phenanthrene <=> NAD + (+)-cis-3,4-Dihydrophenanthrene-3,4-diol (rxn06984; gapfilling)
NAD + (+)-cis-3,4-Dihydrophenanthrene-3,4-diol <=> NADH + H+ + Phenanthrene-3,4-diol (rxn02899; conditional)
O2 + Phenanthrene-3,4-diol <=> H+ + 2-Hydroxy-2H-benzo[h]chromene-2-carboxylate (rxn03922; gapfilling)
O2 + 3-Hydroxy-2-naphthoate <=> H+ + 3-[6-(Carboxymethylene)cyclohexa-2,4-dien-1-ylidene]-2-oxopropanate (rxn07505; gapfilling)
NAD + 1,2-Dihydrophthalic acid <=> NADH + H+ + Phthalate (rxn07517; conditional)
NADH + O2 + H+ + Phthalate <=> NAD + Phthalate-4,5-cis-dihydrodiol (rxn02593; conditional)
NAD + Phthalate-4,5-cis-dihydrodiol <=> NADH + H+ + 4,5-Dihydroxyphthalate (rxn03587; conditional)
NADH + O2 + H+ + Anthracene <=> NAD + cis-1,2-Anthracenediol (rxn07518; conditional)
NAD + cis-1,2-Anthracenediol <=> NADH + H+ + 1,2-Anthracenediol (rxn07519; conditional)
O2 + 1,2-Anthracenediol <=> H+ + 4-(3-Hydroxy-2-naphthyl)-2-oxobut-3-enoic acid (rxn07515; gapfilling)
O2 + 2,3-Dihydroxy-2'-carboxybiphenyl <=> H+ + 2-Hydroxy-6-oxo-6-(2-carboxyphenyl)-hexa-2,4-dienoate (rxn07608; gapfilling)
H2O + 2-Hydroxy-6-oxo-6-(2-carboxyphenyl)-hexa-2,4-dienoate <=> H+ + Oxopent-4-enoate + Phthalate (rxn07609; conditional)
NADH + O2 + H+ + Fluorene <=> H2O + NAD + 9-Fluorenol (rxn11654; conditional)
NAD + 9-Fluorenol <=> NADH + H+ + 9-Fluorenone (rxn03651; conditional)
  requires: fluoren-9-ol dehydrogenase (EC 1.1.1.256)
NADP + 9-Fluorenol <=> NADPH + H+ + 9-Fluorenone (rxn03652; conditional)
  requires: fluoren-9-ol dehydrogenase (EC 1.1.1.256)
NADH + O2 + H+ + Fluorene <=> NAD + (+)-(1R,2S)-cis-3,4-Dihydroxy-3,4-dihyd (rxn11655; conditional)
H2O + NAD + o-Formylbenzoic acid <=> NADH + 2 H+ + Phthalate (rxn03915; conditional)
O2 + 1-Hydroxy-2-naphthoate <=> H+ + cis-2'-Carboxybenzalpyruvate (rxn07472; conditional)
  requires: 1-hydroxy-2-naphthoate 1,2-dioxygenase (EC 1.13.11.38)
H2O + cis-2'-Carboxybenzalpyruvate <=> Pyruvate + o-Formylbenzoic acid (rxn07527; conditional)
O2 + 1,2-Anthracenediol <=> 2 H+ + 3-(2-Carboxyvinyl)naphthalene-2-carboxylic acid (rxn07516; gapfilling)
Phenanthrene-9,10-oxide <=> 9-Phenanthrol (rxn07521; gapfilling)